Reaction: (2Z,6E)-farnesol (MNXM1107774) + NADP(+) (MNXM5) = NADPH (MNXM738702) + (+)-artemisinic aldehyde (MNXM8320)
Not balanced or not checked.
Compounds:
- (2Z,6E)-farnesol (MNXM1107774; chebi:16774), C15H26O, charge 0, SMILES CC(C)=CCC/C(C)=C/CC/C(C)=C\CO
- NADP(+) (MNXM5; chebi:58349), C21H25N7O17P3, charge -3, SMILES NC(=O)C1=CC=C[N+]([C@@H]2O[C@H](COP(=O)([O-])OP(=O)([O-])OC[C@H]3O[C@@H](N4C=NC5=C4N=CN=C5N)[C@H](OP(=O)([O-])[O-])[C@@H]3O)[C@@H](O)[C@H]2O)=C1
- NADPH (MNXM738702; chebi:57783), C21H26N7O17P3, charge -4, SMILES NC(=O)C1=CN([C@@H]2O[C@H](COP(=O)([O-])OP(=O)([O-])OC[C@H]3O[C@@H](N4C=NC5=C4N=CN=C5N)[C@H](OP(=O)([O-])[O-])[C@@H]3O)[C@@H](O)[C@H]2O)C=CC1
- (+)-artemisinic aldehyde (MNXM8320; chebi:64688), C15H22O, charge 0, SMILES C=C(C=O)[C@@H]1CC[C@@H](C)[C@@H]2CCC(C)=C[C@@H]21

The same reaction in each source database:
- ModelSEED: NADP + 2-cis,6-trans-Farnesol = NADPH + 3 H+ + artemisinic aldehyde

Names: alcohol dehydrogenase [NAD(P)+]; ALCOHOL-DEHYDROGENASE-NADP+-RXN.c.metaexp.2-CIS6-TRANS-FARNESOL_CPD-7557_NADP_NADPH; alcohol dehydrogenase [NAD(P)]; alcohol:NAD(P)+ oxidoreductase; aldehyde reductase (NADPH/NADH); retinal reductase; alcohol dehydrogenase [NAD(P)(+)]
EC numbers: 1.1.1.71 (alcohol dehydrogenase [NAD(P)(+)])
Source identifiers: ModelSEED rxn35711
MetaNetX MNXR181048
